Organism: Saccharomyces cerevisiae
Source: iPTMnet
Note: the organism is that of the substrates

Substrates (phosphorylation sites) (1):
- MED2 (Med2p): S208 (UniProt); PMID 14988503

Enzyme: CDK8
